Inhibition, Pyruvate dehydrogenase kinase (PDK) enzyme
Key event 724, AOP-Wiki

Level of organisation: Cellular
Component: process pyruvate dehydrogenase activity (GO:0004738), object Pyruvate dehydrogenase (acetyl-transferring)] kinase isozyme 1, mitochondrial (rat) (PR:Q63065), action decreased
Downstream events: Increased, Induction of pyruvate dehydrogenase (PDH)

Part of:
- Inhibition of pyruvate dehydrogenase kinase leading to hepatocellular adenomas and carcinomas (in mouse and rat) (AOP 108, as molecular initiating event)